Myeloid cells responding to adjuvants
Adjuvant for vaccine immunotherapy of cancer – focusing on Toll‐like receptor 2 and 3 agonists for safely enhancing antitumor immunity. Tsukasa Seya, et al. Cancer Sci. 2015 Dec;106(12):1659-1668. PMC4714660, F3

Myeloid cells responding to adjuvants. Toll‐like receptor 2 (TLR2) response is illustrated. Tumor‐associated macrophages (TAM), myeloid‐derived suppressor cells (MDSC), and dendritic cells (DC) express TLR2, which senses exogenous and endogenous ligands of TLR2. These cells are originated from bone marrow. They are activated in response to the ligands through the myeloid differentiation primary response gene 88 (MyD88) pathway. MDSC and TAM suppress natural killer (NK) activation and CTL proliferation by inducing regulatory T cells (Treg). DCs in tumor turn active by recognition of TLR2 ligands to activate NK cells and CTL. Tumor microenvironment controls the balance of activation/suppression of immune cells. Tumor cells express TLR2, which may support tumor progression in response to TLR2 ligands. BCG, bacillus Calmette–Guerin; CWS, cell wall skeleton; Hsp77, heat shock protein 77.
